# XylR regulon

Organism: Bifidobacterium gallicum DSM 20093
Source: RegPrecise 3
Regulator type: Transcription factor
Size: 3 genes in 3 operons
Method: comparative genomics reconstruction; positions are relative to the first gene's start codon

Regulated operons:
Operon xylB
  Site: TATAATTAAATCATTAAACTATT at -339 (score 5.9)
  xylB (BIFGAL_00986): Xylulose kinase (EC 2.7.1.17)
Operon xylR
  Site: AATAGTTTAATGATTTAATTATA at -293 (score 5.9)
  xylR (BIFGAL_00988): Xylose repressor XylR, ROK family
Operon xylA
  Sites: TATAATTCAATGATTTGACAAAT at -164 (score 5.1); TATAGTTTAACGGTTTTACCATG at -142 (score 5.1)
  xylA (BIFGAL_00965): Xylose isomerase (EC 5.3.1.5)

Biological process: Xylose utilization
Effector: Xylose
Regulator family: ROK
Regulator locus tag: BIFGAL_00988
Regulog: XylR - Bifidobacteriaceae
